RHEA:21024: glyoxylate dehydrogenase (acylating)

Enzyme classification: EC 1.2.1.17, glyoxylate dehydrogenase (acylating)
Equation: glyoxylate + NADP(+) + CoA = oxalyl-CoA + NADPH + H(+)
Left side:
- glyoxylate: CHEBI:36655; formula C2HO3, charge -1; SMILES O=CC(=O)[O-]
- NADP(+) [NADP(3−)]: CHEBI:58349; formula C21H25N7O17P3, charge -3; SMILES NC(=O)c1ccc[n+]([C@@H]2O[C@H](COP(=O)([O-])OP(=O)([O-])OC[C@H]3O[C@@H](n4cnc5c(N)ncnc54)[C@H](OP(=O)([O-])[O-])[C@@H]3O)[C@@H](O)[C@H]2O)c1
- CoA [coenzyme A(4−)]: CHEBI:57287; formula C21H32N7O16P3S, charge -4; SMILES CC(C)(COP(=O)([O-])OP(=O)([O-])OC[C@H]1O[C@@H](n2cnc3c(N)ncnc32)[C@H](O)[C@@H]1OP(=O)([O-])[O-])[C@@H](O)C(=O)NCCC(=O)NCCS
Right side:
- oxalyl-CoA [oxalyl-CoA(5−)]: CHEBI:57388; formula C23H31N7O19P3S, charge -5; SMILES CC(C)(COP(=O)([O-])OP(=O)([O-])OC[C@H]1O[C@@H](n2cnc3c(N)ncnc32)[C@H](O)[C@@H]1OP(=O)([O-])[O-])[C@@H](O)C(=O)NCCC(=O)NCCSC(=O)C(=O)[O-]
- NADPH [NADPH(4−)]: CHEBI:57783; formula C21H26N7O17P3, charge -4; SMILES NC(=O)C1=CN([C@@H]2O[C@H](COP(=O)([O-])OP(=O)([O-])OC[C@H]3O[C@@H](n4cnc5c(N)ncnc54)[C@H](OP(=O)([O-])[O-])[C@@H]3O)[C@@H](O)[C@H]2O)C=CC1
- H(+) [hydron]: CHEBI:15378; formula H, charge 1; SMILES [H+]
Reaction SMILES (left to right): [H]C(=O)C(=O)[O-].NC(=O)C1=CC=C[N+]([C@@H]2O[C@H](COP(=O)([O-])OP(=O)([O-])OC[C@H]3O[C@@H](N4C=NC5=C4N=CN=C5N)[C@H](OP(=O)([O-])[O-])[C@@H]3O)[C@@H](O)[C@H]2O)=C1.CC(C)(COP(=O)([O-])OP(=O)([O-])OC[C@H]1O[C@@H](N2C=NC3=C2N=CN=C3N)[C@H](O)[C@@H]1OP(=O)([O-])[O-])[C@@H](O)C(=O)NCCC(=O)NCCS>>CC(C)(COP(=O)([O-])OP(=O)([O-])OC[C@H]1O[C@@H](N2C=NC3=C2N=CN=C3N)[C@H](O)[C@@H]1OP(=O)([O-])[O-])[C@@H](O)C(=O)NCCC(=O)NCCSC(=O)C(=O)[O-].NC(=O)C1=CN([C@@H]2O[C@H](COP(=O)([O-])OP(=O)([O-])OC[C@H]3O[C@@H](N4C=NC5=C4N=CN=C5N)[C@H](OP(=O)([O-])[O-])[C@@H]3O)[C@@H](O)[C@H]2O)C=CC1.[H+]
Status: approved, chemically balanced.
Gene Ontology function: GO:0047968 glyoxylate dehydrogenase (acylating, NADP+) activity
Cross-references: MetaCyc GLYOXYLATE-DEHYDROGENASE-ACYLATING-RXN; KEGG R00468

Literature: PMID:13738657
